# armadillo repeat-containing X-linked protein 4
KEGG ortholog K26198
Symbol: ARMCX4

[Functional classification]
* KEGG Orthology (KO) > Brite Hierarchies > Protein families: signaling and cellular processes > Cilium and associated proteins
* Cilium and associated proteins > Motile cilia and associated proteins > Sperm associated proteins

[Genes in model organisms]
* Homo sapiens (human): ARMCX4
* Mus musculus (house mouse): Armcx4
* Rattus norvegicus (rat): Armcx4

[References]
* Lu C et al. Human X chromosome exome sequencing identifies BCORL1 as contributor to spermatogenesis. J Med Genet 58:56-65 (2021) doi:10.1136/jmedgenet-2019-106598
